Gdf3 (MGI:MGI:95686)
GO-CAM causal activity model. Organism: Mus musculus.

Annotated activities:
- Gdf3 acts causally upstream of or within mesoderm development [PMID 16368929]
- Gdf3 acts causally upstream of or within negative regulation of myoblast differentiation [PMID 23844157]
- Gdf3 acts causally upstream of or within endoderm development [PMID 17936261]
- Gdf3 acts causally upstream of or within primitive streak formation [PMID 16368929]
- Gdf3 acts causally upstream of or within notochord development [PMID 16368929]
- Gdf3 acts causally upstream of or within response to dietary excess [PMID 18480259]
- Gdf3 acts causally upstream of or within signal transduction [PMID 17936261]
- Gdf3 acts causally upstream of or within in utero embryonic development [PMID 16368929]
- Gdf3 acts causally upstream of or within formation of anatomical boundary [PMID 16368929]
- Gdf3 acts causally upstream of or within somite rostral/caudal axis specification [PMID 16368929]
- Gdf3 has protein binding; input Cripto [PMID 16368929]